Organism: Rattus norvegicus (Rat)

Member: N-acylneuraminate cytidylyltransferase, gene Cmas, UniProt P69060, EC 2.7.7.43
  an N-acylneuraminate + CTP => a CMP-N-acyl-beta-neuraminate + diphosphate [RHEA:11344]
  N-acetylneuraminate + CTP => CMP-N-acetyl-beta-neuraminate + diphosphate [RHEA:80843]
  Location: Nucleus
  Evidence for the pathway: by similarity
Member: Putative N-acylneuraminate cytidylyltransferase, UniProt P29188, EC 2.7.7.43
  an N-acylneuraminate + CTP = a CMP-N-acyl-beta-neuraminate + diphosphate [RHEA:11344]
  Cofactors: Mg(2+)
  Regulation: Inhibited by CMP-N-acylneuraminate.
  Location: Nucleus

Pathway: N-acetylneuraminate metabolism (amino-sugar metabolism) in Rattus norvegicus (Rat).
